pigm, phosphatidylinositol glycan anchor biosynthesis, class M (Danio rerio)

Lipid-related gene in the LIPID MAPS Proteome Database (LMP011660). Gene ID 393361. UniProt Q7T310.

Synonyms: zgc:64177
EC Number: 2.4.1.-
Function: Mannosyltransferase involved in glycosylphosphatidylinositol-anchor biosynthesis. Transfers the first alpha-1,4-mannose to GlcN-acyl-PI during GPI precursor assembly (By similarity). {ECO:0000250}.
Pathway: Glycolipid biosynthesis; glycosylphosphatidylinositol- anchor biosynthesis.
Similarity: Belongs to the PIGM family. {ECO:0000305}.
Subcellular Location: Endoplasmic reticulum membrane {ECO:0000250}; Multi-pass membrane protein {ECO:0000250}.
KEGG pathways: Glycosylphosphatidylinositol(GPI)-anchor biosynthesis; Metabolic pathways
Reactome pathways: Synthesis of glycosylphosphatidylinositol (GPI)
GO function: transferase activity, transferring hexosyl groups (IEA)
GO process: GPI anchor biosynthetic process (IEA)
GO component: endoplasmic reticulum membrane (IEA); integral component of membrane (IEA)
Domains: Mannosyltransferase, DXD